RPnTP (cpd26518) in ModelSEED biochemistry

formula C6H11O16P4, charge -5, mass 468.0; SMILES CP(=O)([O-])O[C@H]1O[C@H](COP(=O)([O-])OP(=O)([O-])OP(=O)([O-])[O-])[C@@H](O)[C@H]1O; InChIKey UXNHAIRVTPGNPL-KVTDHHQDSA-I

Synonyms: alpha-D-Ribose 1-methylphosphonate 5-triphosphate; alpha-D-ribose 1-methylphosphonate 5-triphosphate; alpha-D-ribose 1-methylphosphonate 5-triphosphate pentaanion; alpha-D-ribose-1-(methyl)phosphonate-5-triphosphate; alpha-D-ribose-1-methylphosphonate-5-triphosphate

KEGG C20422; MetaCyc CPD0-2479; ChEBI 68823

Formed in:
- ATP + MePn => Adenine + RPnTP (rxn26456, EC 2.7.8.37)
Consumed in:
- H2O + RPnTP => PPi + H+ + PRPn (rxn26457, EC 3.6.1.63)